rps18 (ZFIN:ZDB-GENE-020419-20)
Organism: Danio rerio
Type: Gene Ontology causal activity model

Annotated activities:
- rps18 acts causally upstream of or within regulation of cell cycle [PMID 15138505]